# IGF2 (insulin like growth factor 2)

Organism: Homo sapiens
Source: CollecTRI2
Regulator class: candidate transcription cofactor
Content: signed links from curated resources and from text mining of abstracts (ExTRI2); counts in brackets are statements of an increase or a decrease

Activated targets (152):
- BACH1: ExTRI2 (2 up, 0 down); PMID 35154476
- AHR: ExTRI2 (3 up, 0 down); PMID 24380854
- VCAN: ExTRI2 (2 up, 0 down); PMID 18675921
- MIR483: ExTRI2 (2 up, 1 down); PMID 27366946, 36901760, 32390604
- MAPK3: ExTRI2; PMID 12553057
- WNT10B: ExTRI2; PMID 33710685
- MAPK1: ExTRI2; PMID 11500939
- CTNNB1: ExTRI2; PMID 27180807
- TGFB3: ExTRI2; PMID 31765403, 37510994
- SLC5A5 (solute carrier family 5 member 5): ExTRI2; PMID 15623812
- PRRT2 (proline rich transmembrane protein 2): ExTRI2 (2 up, 0 down); PMID 35052545, 22016563
- ISL1 (ISL LIM homeobox 1): ExTRI2; PMID 21535266
- NRAS: ExTRI2 (4 up, 0 down); PMID 27768959
- NUPR1: ExTRI2 (3 up, 0 down); PMID 29763915
- MAP3K14: ExTRI2; PMID 11279241
- FOS: ExTRI2; PMID 2159761
- ODC1: ExTRI2; PMID 1514608
- LOXL4 (lysyl oxidase like 4): ExTRI2; PMID 37510994
- PTK2B: ExTRI2; PMID 12959977
- P4HB: ExTRI2; PMID 37510994
- SOX9: ExTRI2; PMID 37510994
- TGFB2: ExTRI2 (2 up, 0 down); PMID 31765403, 37510994
- NANOG: ExTRI2 (2 up, 0 down); PMID 24668028
- TAS2R64P: ExTRI2; PMID 10619489
- PRL: ExTRI2; PMID 1940547
- IL6: ExTRI2 (10 up, 0 down); PMID 11097836, 26063187
- MYOD1: ExTRI2 (2 up, 0 down); PMID 29387091, 11062005
- STAR: ExTRI2 (3 up, 0 down); PMID 10541561, 23319492
- MMP2: ExTRI2 (4 up, 0 down); PMID 10646893, 15590975, 14981939, 18484682, 26513261
- BRCA2: ExTRI2; PMID 26984550
- MSH6: ExTRI2; PMID 35693981
- P4HA2: ExTRI2; PMID 37510994
- HIF1A: ExTRI2 (3 up, 0 down); PMID 19016246, 15191555, 22249478, 10463582
- COL1A2: ExTRI2 (2 up, 0 down); PMID 1710867
- PAX6: ExTRI2; PMID 21535266
- BCL2: ExTRI2; PMID 18428028, 20089431
- GAPDH: ExTRI2; PMID 23060553
- MYCN: ExTRI2 (5 up, 0 down); PMID 11807663, 12553057
- HSD17B1: ExTRI2; PMID 11827412
- ADIPOQ: ExTRI2; PMID 30867686
- HSD17B3: ExTRI2; PMID 23319492
- CAMK2G: ExTRI2; PMID 31584202
- CCN2: ExTRI2 (3 up, 0 down); PMID 19333718
- MAPK8IP1: ExTRI2; PMID 19596915
- CYP17A1 (cytochrome P450 family 17 subfamily A member 1): ExTRI2 (6 up, 0 down); PMID 9141522, 8396578, 3349907, 23319492
- MMP11: ExTRI2; PMID 9914473
- HTT: ExTRI2; PMID 32642868
- MIR543 (microRNA 543): ExTRI2; PMID 35391781
- H19: ExTRI2 (6 up, 5 down); PMID 7728748, 8636375, 34093434, 10839547, 28266684, 9285792, 28867213, 12588801 and 21 more
- ALPP: ExTRI2 (2 up, 0 down); PMID 27842921, 20499340
- ESR1: ExTRI2; PMID 23074235
- MMP12: ExTRI2 (3 up, 0 down); PMID 30510777, 25435370
- AR: ExTRI2; PMID 11069386
- VEGFA: ExTRI2 (18 up, 1 down); PMID 18284703, 15191555, 15787809, 9443416, 22120545, 18337447, 22684773, 32033443 and 3 more
- IGFBP2: ExTRI2 (6 up, 2 down); PMID 15350186, 7683512, 9539310, 12955485, 11325531, 8894648, 7678423, 7540619 and 2 more
- TUBA1B: ExTRI2; PMID 1320719
- TAT: ExTRI2; PMID 6142041
- PDX1: ExTRI2; PMID 21535266
- EGFR: ExTRI2; PMID 16037379
- TNC (tenascin C): ExTRI2; PMID 10360644
- GNRH1: ExTRI2; PMID 8584115
- DDR1: ExTRI2; PMID 29486622
- RAB27A: ExTRI2; PMID 18337447
- PRMT7: ExTRI2; PMID 38092752
- HLA-C: ExTRI2 (2 up, 0 down); PMID 19654213, 29387091
- ABCB1: ExTRI2; PMID 29383798
- IGFBP5: ExTRI2 (4 up, 0 down); PMID 7537792, 8626775, 7506211, 10737893, 9497324
- CRP: ExTRI2 (4 up, 0 down); PMID 24990545
- CYP11A1: ExTRI2 (4 up, 0 down); PMID 9141522, 8396578, 2226300
- CCND1 (cyclin D1): ExTRI2 (5 up, 0 down); PMID 24380854, 18403642, 15793295, 18337447, 23074235, 25987131
- ABCG2: ExTRI2; PMID 17237156
- ALB: ExTRI2 (3 up, 0 down); PMID 7529237, 8381048, 17372916
- SREBF1: ExTRI2 (2 up, 0 down); PMID 24755648, 35970449
- PDK1: ExTRI2; PMID 18339715
- NFE2L2 (NFE2 like bZIP transcription factor 2): ExTRI2; PMID 35052545
- ASPH (aspartate beta-hydroxylase): ExTRI2; PMID 16871543
- CDK1: ExTRI2; PMID 26984550
- MYC: ExTRI2 (4 up, 0 down); PMID 36109629, 27768959, 29476152, 30771425
- OGA: ExTRI2; PMID 7556147
- CEACAM6: ExTRI2; PMID 26984550
- ALOX15: ExTRI2 (4 up, 0 down); PMID 17521953, 18755188
- ID1: ExTRI2; PMID 27546618
- DDIT3: ExTRI2; PMID 19018773
- POU5F1: ExTRI2; PMID 22593020
- FN1 (fibronectin 1): ExTRI2 (3 up, 0 down); PMID 37510994, 18467708, 16211459, 2192001
- CDKN1C (cyclin dependent kinase inhibitor 1C): ExTRI2 (2 up, 2 down); PMID 10779549, 36633189, 9177379
- WNT3 (Wnt family member 3): ExTRI2; PMID 36971490
- PTGS2: ExTRI2 (14 up, 1 down); PMID 15304095, 18297687, 11114729, 17640974
- NPY: ExTRI2; PMID 10526260
- CHUK: ExTRI2; PMID 11279241
- ATF4: ExTRI2; PMID 19018773
- NFASC: ExTRI2; PMID 1320719
- WNT5A: ExTRI2; PMID 26984550
- INSR: ExTRI2 (24 up, 1 down); PMID 21524684, 25670080, 30040480, 10229198, 21913804, 17556377, 14710358, 21871209 and 21 more
- NEUROD1: ExTRI2; PMID 10129518
- IKBKB (inhibitor of nuclear factor kappa B kinase subunit beta): ExTRI2; PMID 11279241
- ACAN: ExTRI2 (3 up, 0 down); PMID 18675921, 8689460
- PPARG (peroxisome proliferator activated receptor gamma): ExTRI2; PMID 30867686
- EPAS1: ExTRI2; PMID 23479510
- GBA1: ExTRI2; PMID 35974000
- CYP4F3: ExTRI2 (2 up, 0 down); PMID 8396578, 9549041
- IL1A: ExTRI2; PMID 1487310
- SLC12A4: ExTRI2 (3 up, 0 down); PMID 19317253
- TFRC: ExTRI2; PMID 1310006
- AKR1C3: ExTRI2; PMID 23319492
- IRS2: ExTRI2; PMID 19038974
- MTOR: ExTRI2; PMID 21933871
- MYF5: ExTRI2; PMID 11062005
- COL3A1: ExTRI2; PMID 37510994, 1710867
- ESR2: ExTRI2 (2 up, 0 down); PMID 30338035, 25874233
- MMP14: ExTRI2 (4 up, 0 down); PMID 22893718, 17928399
- GDF10: ExTRI2; PMID 19018773
- MDM2: ExTRI2; PMID 15191555
- IGF2BP3: ExTRI2; PMID 26984550
- PPP1R15A: ExTRI2; PMID 19018773
- MC2R: ExTRI2 (2 up, 0 down); PMID 9141522
- IRS1: ExTRI2; PMID 21541539
- AKT1: ExTRI2 (15 up, 1 down); PMID 17121898, 31317640, 11500939, 14559833, 12360481, 12959977, 15562829, 30867686 and 8 more
- PAPPA: ExTRI2 (3 up, 1 down); PMID 12817760, 11316785, 11994388, 30071469, 10898936
- FABP7: ExTRI2; PMID 22593020
- GSK3B: ExTRI2 (2 up, 1 down); PMID 18339715, 11500939, 15793295
- IGF2R: ExTRI2 (7 up, 2 down); PMID 21959847, 34093434, 1421424, 8735606, 30168002, 1310006, 21871209, 32095534 and 24 more
- STS: ExTRI2; PMID 24055520
- BCL2L1: ExTRI2 (2 up, 0 down); PMID 18428028, 20089431
- SPHK1: ExTRI2 (2 up, 0 down); PMID 22016563
- VANGL1: ExTRI2; PMID 33228740
- RPS6KB1: ExTRI2 (2 up, 0 down); PMID 19443570
- MYOG: ExTRI2 (2 up, 0 down); PMID 29387091, 11062005
- ELOVL6: ExTRI2; PMID 24755648
- TGFB1: ExTRI2 (6 up, 0 down); PMID 10585285, 37510994, 25745767, 18675921, 31765403, 7629252
- PLAG1: ExTRI2; PMID 23319492
- IGFBP4: ExTRI2 (13 up, 12 down); PMID 8013394, 1370799, 21274331, 7512304, 1283479, 9539310, 7531715, 12213189 and 10 more
- MMP9: ExTRI2; PMID 18337447, 15590975, 14981939
- CEBPB: ExTRI2; PMID 30867686
- HSD3B1: ExTRI2 (4 up, 0 down); PMID 2226300, 8396578
- PTH: ExTRI2; PMID 16485066, 9509445
- CEBPA (CCAAT enhancer binding protein alpha): ExTRI2 (3 up, 0 down); PMID 17372916, 30867686
- HCAR3: ExTRI2; PMID 1663372
- PROM1: ExTRI2; PMID 29604392, 33173015
- MTMR7: ExTRI2; PMID 27409167
- CDKN1A: ExTRI2 (4 up, 0 down); PMID 10585285, 10348819
- CTSD: ExTRI2 (4 up, 0 down); PMID 16393696, 18337447, 10226795, 7556147, 8612524, 15518240
- ITGAM: ExTRI2; PMID 15528386, 8025952
- YWHAZ: ExTRI2; PMID 36512307
- IGF1R: ExTRI2 (43 up, 6 down); PMID 21959847, 25670080, 21524684, 17121898, 23527719, 8813151, 27126374, 16037379 and 50 more
- PRG2: ExTRI2; PMID 12817760, 11994388
- ACTA1 (actin alpha 1, skeletal muscle): ExTRI2; PMID 31381136
- SOX1: ExTRI2; PMID 22593020
- IGFBP3: ExTRI2 (14 up, 1 down); PMID 11577001, 8013394, 1370799, 7511996, 7572308, 1705505, 11684882, 10463582 and 6 more
- M6PR (mannose-6-phosphate receptor, cation dependent): ExTRI2; PMID 1310006, 1848553, 31591438
- AIF1 (allograft inflammatory factor 1): ExTRI2; PMID 19745784
- PTHLH: ExTRI2; PMID 7829996

Repressed targets (54):
- AMH (anti-Mullerian hormone): ExTRI2; PMID 36523595
- APOA1 (apolipoprotein A1): ExTRI2; PMID 8626497
- AQP9 (aquaporin 9): ExTRI2; PMID 32229502
- CASP9 (caspase 9): ExTRI2 (1 up, 1 down); PMID 31317640
- CCL2 (C-C motif chemokine ligand 2): ExTRI2; PMID 33951651
- CCL3 (C-C motif chemokine ligand 3): ExTRI2; PMID 33951651
- CDH1 (cadherin 1): ExTRI2; PMID 27486970
- CTSB (cathepsin B): ExTRI2; PMID 37510994
- CTSK (cathepsin K): ExTRI2; PMID 37510994
- CTSL (cathepsin L): ExTRI2; PMID 37510994
- CXCL8 (C-X-C motif chemokine ligand 8): ExTRI2 (7 up, 1 down); PMID 15047180, 33951651
- CYP19A1 (cytochrome P450 family 19 subfamily A member 1): ExTRI2 (4 up, 6 down); PMID 26066673, 2226300, 23074235, 8476759
- DLC1 (DLC1 Rho GTPase activating protein): ExTRI2 (1 up, 1 down); PMID 27366946
- EPHB4 (EPH receptor B4): ExTRI2 (2 up, 3 down); PMID 31270394, 32033443, 37108544, 33452463, 31810288
- EPO (erythropoietin): ExTRI2; PMID 1325119
- FGF2 (fibroblast growth factor 2): ExTRI2 (0 up, 2 down); PMID 9625571, 36523595
- FGF9 (fibroblast growth factor 9): ExTRI2; PMID 25089899
- FHL1 (four and a half LIM domains 1): ExTRI2; PMID 30073757
- FOXA2 (forkhead box A2): ExTRI2 (1 up, 1 down); PMID 7529237
- FSHR (follicle stimulating hormone receptor): ExTRI2 (0 up, 2 down); PMID 36523595, 9625571
- GCG (glucagon): ExTRI2; PMID 8089364, 2407519
- GDNF (glial cell derived neurotrophic factor): ExTRI2 (0 up, 2 down); PMID 36523595, 9625571
- GGH (gamma-glutamyl hydrolase): ExTRI2 (1 up, 5 down); PMID 2066699, 1407369, 1425415, 10553731
- GGT1 (gamma-glutamyltransferase 1): ExTRI2 (1 up, 1 down); PMID 7529237
- GH1 (growth hormone 1): ExTRI2 (0 up, 7 down); PMID 16227169, 2066699, 7525443, 3185662, 2646313, 9849819, 12225763, 30755920
- GHRH (growth hormone releasing hormone): ExTRI2; PMID 6819872
- GJA1 (gap junction protein alpha 1): ExTRI2; PMID 33951651
- HDAC1 (histone deacetylase 1): ExTRI2; PMID 10880258
- HSD17B2 (hydroxysteroid 17-beta dehydrogenase 2): ExTRI2; PMID 2040851
- ICAM1 (intercellular adhesion molecule 1): ExTRI2; PMID 33951651
- IGF1 (insulin like growth factor 1): ExTRI2 (2 up, 3 down); PMID 23054195, 8050827, 10553731, 15259383, 25117571, 26418310
- IGFBP1 (insulin like growth factor binding protein 1): ExTRI2 (2 up, 9 down); PMID 7505466, 11344207, 9402139, 7505463, 14568572, 19546867, 7526767, 8784106 and 2 more
- IL17A (interleukin 17A): ExTRI2; PMID 33951651
- INS (insulin): ExTRI2 (5 up, 11 down); PMID 16227169, 25109918, 22309801, 9473490, 18618352, 2549756, 6341767, 37755271 and 5 more
- JUN (Jun proto-oncogene, AP-1 transcription factor subunit): ExTRI2; PMID 11181839
- KCNQ1 (potassium voltage-gated channel subfamily Q member 1): ExTRI2; PMID 11877438
- KITLG (KIT ligand): ExTRI2 (0 up, 2 down); PMID 9625571, 36523595
- KLK4 (kallikrein related peptidase 4): ExTRI2; PMID 34101307
- KRT19 (keratin 19): ExTRI2 (2 up, 1 down); PMID 7529237
- LEP (leptin): ExTRI2; PMID 23047069
- MIR520G (microRNA 520g): ExTRI2; PMID 34109707
- MMP13 (matrix metallopeptidase 13): ExTRI2 (0 up, 2 down); PMID 26015264
- PDGFA (platelet derived growth factor subunit A): ExTRI2; PMID 25089899
- PGR (progesterone receptor): ExTRI2; PMID 21168492
- PON1 (paraoxonase 1): ExTRI2; PMID 33951651
- PPARGC1A (PPARG coactivator 1 alpha): ExTRI2 (0 up, 6 down); PMID 33988719, 28374141
- PTEN (phosphatase and tensin homolog): ExTRI2 (1 up, 2 down); PMID 17369847
- SFRP4 (secreted frizzled related protein 4): ExTRI2; PMID 18484682
- SHBG (sex hormone binding globulin): ExTRI2; PMID 14568572
- SNCA (synuclein alpha): ExTRI2 (1 up, 2 down); PMID 38042807
- SRPRB (SRP receptor subunit beta): ExTRI2; PMID 7529237
- SULT1E1 (sulfotransferase family 1E member 1): ExTRI2; PMID 24055520
- TIMP3 (TIMP metallopeptidase inhibitor 3): ExTRI2; PMID 11344207
- WIF1 (Wnt inhibitory factor 1): ExTRI2; PMID 18484682

Targets with no sign in the literature, given a positive sign by the database's default rules (35):
- GLI1 (GLI family zinc finger 1): ExTRI2; PMID 15793295
- PLAU (plasminogen activator, urokinase): ExTRI2; PMID 18337447
- BHLHE40 (basic helix-loop-helix family member e40): ExTRI2; PMID 10129518
- RB1CC1 (RB1 inducible coiled-coil 1): ExTRI2; PMID 29939354
- MOB1A (MOB kinase activator 1A): ExTRI2; PMID 30814111
- FCGR1A (Fc gamma receptor Ia): ExTRI2; PMID 8025952
- PENK (proenkephalin): ExTRI2; PMID 24710625
- S1PR3 (sphingosine-1-phosphate receptor 3): ExTRI2; PMID 34326314
- LATS1 (large tumor suppressor kinase 1): ExTRI2; PMID 30814111
- TNFRSF11B (TNF receptor superfamily member 11b): ExTRI2; PMID 15562643
- DKK1 (dickkopf Wnt signaling pathway inhibitor 1): ExTRI2; PMID 18484682
- PGRMC1 (progesterone receptor membrane component 1): ExTRI2; PMID 9467554, 29408008
- SLPI (secretory leukocyte peptidase inhibitor): ExTRI2; PMID 9475401
- S100A10 (S100 calcium binding protein A10): ExTRI2; PMID 30617637
- BGLAP (bone gamma-carboxyglutamate protein): ExTRI2; PMID 37755271, 8429272, 10620075
- SOD2 (superoxide dismutase 2): ExTRI2; PMID 24667322
- SELL (selectin L): ExTRI2; PMID 8025952
- SCG2 (secretogranin II): ExTRI2; PMID 24710625
- IGHE (immunoglobulin heavy constant epsilon): ExTRI2; PMID 8046348
- IGFBP6 (insulin like growth factor binding protein 6): ExTRI2; PMID 7683646, 10323399
- NR5A1 (nuclear receptor subfamily 5 group A member 1): ExTRI2; PMID 23074235
- XBP1 (X-box binding protein 1): ExTRI2; PMID 19018773
- CREB1 (cAMP responsive element binding protein 1): ExTRI2; PMID 34321174
- MECP2 (methyl-CpG binding protein 2): ExTRI2; PMID 23431031
- SHOX2 (SHOX homeobox 2): ExTRI2; PMID 31183590
- CDKN2A (cyclin dependent kinase inhibitor 2A): ExTRI2; PMID 18337447
- SIRT1 (sirtuin 1): ExTRI2; PMID 33988719
- DLK1 (delta like non-canonical Notch ligand 1): ExTRI2; PMID 15677533
- HOXD1 (homeobox D1): ExTRI2; PMID 33019382
- SFRP5 (secreted frizzled related protein 5): ExTRI2; PMID 33019382
- IGF2BP2 (insulin like growth factor 2 mRNA binding protein 2): ExTRI2; PMID 34093434
- CDH2 (cadherin 2): ExTRI2; PMID 31378849
- ITGAL (integrin subunit alpha L): ExTRI2; PMID 8025952
- PEPD (peptidase D): ExTRI2; PMID 9062907
- RARG (retinoic acid receptor gamma): ExTRI2; PMID 18484682
